Curated chemical-gene interactions, Comparative Toxicogenomics Database
Organism: organism not stated

Interactions in context:
- the compound binds to and results in increased activity of OPRK1 protein (PMID 24345467)
- the compound binds to and results in increased activity of OPRM1 protein (PMID 24345467)

Compound: methyl 2-(3-ethyl-7a,12a-(epoxyethanoxy)-9-fluoro-1,2,3,4,6,7,12,12b-octahydro-8-methoxyindolo(2,3-a)quinolizin-2-yl)-3-methoxyacrylate (MeSH C533093)
